Pathway: lipid IV(A) biosynthesis
Organism: Aliivibrio fischeri (strain ATCC 700601 / ES114) (Vibrio fischeri)

Class: Glycolipid biosynthesis

Sub-pathway: lipid IV(A) from (3R)-3-hydroxytetradecanoyl-[acyl-carrier-protein] and UDP-N-acetyl-alpha-D-glucosamine
Step 1 of 6: Acyl-[acyl-carrier-protein]--UDP-N-acetylglucosamine O-acyltransferase, gene lpxA (VF_1950), UniProt Q5E3F1, EC 2.3.1.129
  a (3R)-hydroxyacyl-[ACP] + UDP-N-acetyl-alpha-D-glucosamine = a UDP-3-O-[(3R)-3-hydroxyacyl]-N-acetyl-alpha-D-glucosamine + holo-[ACP] [RHEA:67812]
  Location: Cytoplasm
  Evidence for the pathway: by sequence model
Step 2 of 6: UDP-3-O-acyl-N-acetylglucosamine deacetylase, gene lpxC (VF_2195), UniProt Q5E2Q6, EC 3.5.1.108
  a UDP-3-O-[(3R)-3-hydroxyacyl]-N-acetyl-alpha-D-glucosamine + H2O = a UDP-3-O-[(3R)-3-hydroxyacyl]-alpha-D-glucosamine + acetate [RHEA:67816]
  Cofactors: Zn(2+)
  Function: Catalyzes the hydrolysis of UDP-3-O-myristoyl-N-acetylglucosamine to form UDP-3-O-myristoylglucosamine and acetate, the committed step in lipid A biosynthesis.
  Evidence for the pathway: by sequence model
Step 4 of 6: UDP-2,3-diacylglucosamine hydrolase, gene lpxH (VF_1602), UniProt Q5E4E9, EC 3.6.1.54
  UDP-2-N,3-O-bis[(3R)-3-hydroxytetradecanoyl]-alpha-D-glucosamine + H2O = 2-N,3-O-bis[(3R)-3-hydroxytetradecanoyl]-alpha-D-glucosaminyl 1-phosphate + UMP + 2 H(+) [RHEA:25213]
  Cofactors: Mn(2+)
  Location: Cell inner membrane; Peripheral membrane protein; Cytoplasmic side
  Evidence for the pathway: by sequence model
Step 6 of 6: Tetraacyldisaccharide 4'-kinase, gene lpxK (VF_A0425), UniProt Q5E0F1, EC 2.7.1.130
  a lipid A disaccharide + ATP = a lipid IVA + ADP + H(+) [RHEA:67840]
  Function: Transfers the gamma-phosphate of ATP to the 4'-position of a tetraacyldisaccharide 1-phosphate intermediate (termed DS-1-P) to form tetraacyldisaccharide 1,4'-bis-phosphate (lipid IVA).
  Evidence for the pathway: by sequence model
